Biotin biosynthesis in Ehrlichia ruminantium (strain Gardel)

Class: Cofactor biosynthesis

Sub-pathway: biotin from 7,8-diaminononanoate
Step 2 of 2: Biotin synthase, gene bioB (ERGA_CDS_06730), UniProt Q5FFY2, EC 2.8.1.6
  (4R,5S)-dethiobiotin + (sulfur carrier)-SH + 2 reduced [2Fe-2S]-[ferredoxin] + 2 S-adenosyl-L-methionine = (sulfur carrier)-H + biotin + 2 5'-deoxyadenosine + 2 L-methionine + 2 oxidized [2Fe-2S]-[ferredoxin] [RHEA:22060]
  Cofactors: [4Fe-4S] cluster, [2Fe-2S] cluster
  Evidence for the pathway: by sequence model
